SynGO synapse annotation of Syt11
GO-CAM causal activity model. Organism: Rattus norvegicus.
Rationale: Results section. "Ultrastructural localization of Syt11 in rat hippocampal CA1 synapses by immunoelectron microscopy" -Literal: "In addition, the small amount of gold particles was also present in postsynapses. This result strongly provides further evidence that Syt11 distributes mainly in axonal nerve terminals as well as rarely in dendritic spines, consistent with colocalization analysis in Fig. 4.". Experimental description: Methods section: "Electron microcopy" -Literal. "Ultrastructural subcellular localization of Syt11 in rat brains was examined using immuno-EM, as described previously (Paik et al., 2011). CA1 hippocampal sections of rat brains (60 lm; 8 weeks) were incubated for 2 h with goat anti-Syt11 antibodies (1:200) and rabbit anti-goat IgG 10 nm gold-conjugated (EMS, #25228, SUA) ....."
Gene products: Syt11

Annotated activities:
1. activity of Syt11 [PMID 22960622]
   occurs in: postsynapse (part of Schaffer collateral - CA1 synapse) [PMID 22960622]